# class b1 secretin peptide vip and pacap
Organism: Homo sapiens
Source: GPCRdb, functional category of intercellular communication
Parent category: receptor

Members (3):
1. ADCYAP1R1, VIPR1, VIPR2